NXF3-NXT2 mRNA nuclear export factor complex
Type: complex
Organism: Homo sapiens
Identifier: SIGNOR-C620
Members: NXT2, NXF3

Curated causal relations that act on it:
NXF3 (Nuclear RNA export factor 3) is a component of NXF3-NXT2 mRNA nuclear export factor complex (complex).
  Evidence (PMID 23754955; Homo sapiens): The highly conserved, Nxf/Nxt (TAP/p15) RNA nuclear export pathway is important for export of most mRNAs from the nucleus, by interacting with mRNAs and promoting their passage through nuclear pores.

NXT2 (NTF2-related export protein 2) is a component of NXF3-NXT2 mRNA nuclear export factor complex (complex).
  Evidence (PMID 23754955; Homo sapiens): The highly conserved, Nxf/Nxt (TAP/p15) RNA nuclear export pathway is important for export of most mRNAs from the nucleus, by interacting with mRNAs and promoting their passage through nuclear pores.